Bloc1s6 mouse PMID:30498428
Organism: Mus musculus
Type: Gene Ontology causal activity model
Gene products: Bloc1s6

Activities:
1. activity of Bloc1s6 [mutant phenotype: PMID 30498428]
   occurs in: suprachiasmatic nucleus [PMID 30498428]
   is causally upstream of or within hypothalamus development [mutant phenotype: PMID 30498428]

2. activity of Bloc1s6 [mutant phenotype: PMID 30498428]
   occurs in: granule cell [PMID 30498428]
   is causally upstream of or within dentate gyrus development [mutant phenotype: PMID 30498428]

3. activity of Bloc1s6 [mutant phenotype: PMID 30498428]
   occurs in: suprachiasmatic nucleus [PMID 30498428]
   is causally upstream of or within gene expression [mutant phenotype: PMID 30498428]

4. activity of Bloc1s6 [mutant phenotype: PMID 30498428]
   is causally upstream of or within circadian sleep/wake cycle [mutant phenotype: PMID 30498428]